A drug

Properties
Formula: C20H31NO
Exact mass: 301.2406
Mol weight: 301.4662

Efficacy
Antiparkinsonian, Muscarinic acetylcholine receptor antagonist

Pathways of the targets
Neuroactive ligand-receptor interaction (hsa04080)
Cholinergic synapse (hsa04725)

Class
Neuropsychiatric agent
DG01491  Muscarinic cholinergic receptor antagonist
DG01745  Anticholinergic antiparkinson agent
DG01967  Antiparkinson agent

Name of this drug: Trihexyphenidyl (INN)
KEGG drug D08638
Also called: Apo-trihex (TN)

Classification
Anatomical Therapeutic Chemical (ATC) classification > N NERVOUS SYSTEM > N04 ANTI-PARKINSON DRUGS > N04A ANTICHOLINERGIC AGENTS > N04AA Tertiary amines > N04AA01 Trihexyphenidyl
Drug groups > Neuropsychiatric agent > DG01491  Muscarinic cholinergic receptor antagonist > DG01745  Anticholinergic antiparkinson agent > DG00851  Trihexyphenidyl
Drug groups > Neuropsychiatric agent > DG01967  Antiparkinson agent > DG00851  Trihexyphenidyl
Target-based classification of drugs > G Protein-coupled receptors > Rhodopsin family > Acetylcholine (muscarinic) > CHRM

Comment
centrally active anticholinergic drugs
Same as: C07171
ATC code: N04AA01
Chemical structure group: DG00851
Product (DG00851): D00787<JP/US>

Cross-references
CAS: 144-11-6
PubChem: 96025321
ChEBI: 9720
LigandBox: D08638
NIKKAJI: J5.826B
